3-deoxy-D-glycero-beta-D-galacto-non-2-ulopyranosonate (cpd35826) in ModelSEED biochemistry

formula C9H15O9, charge -1, mass 267.212; SMILES O=C([O-])[C@]1(O)C[C@H](O)[C@@H](O)[C@H]([C@H](O)[C@H](O)CO)O1; InChIKey CLRLHXKNIYJWAW-YOQZMRDMSA-M

Synonyms: 3-deoxy-D-glycero-beta-D-galacto-nonulosonate; beta-KDN(1-); beta-Kdn; deamino-beta-neuraminate

MetaCyc CPD-21259; ChEBI 90988

Formed in:
- H2O + 2-keto-3-deoxy-D-glycero-D-galacto-nononate-9-phosphate => Phosphate + 3-deoxy-D-glycero-beta-D-galacto-non-2-ulopyranosonate (rxn52767)
Consumed in:
- CTP + 3-deoxy-D-glycero-beta-D-galacto-non-2-ulopyranosonate => PPi + CMP-2-keto-3-deoxy-D-glycero-D-galacto-nononate (rxn52768)